Chorismate biosynthesis in Bartonella henselae (strain ATCC 49882 / DSM 28221 / CCUG 30454 / Houston 1) (Rochalimaea henselae)

Class: Metabolic intermediate biosynthesis

Sub-pathway: chorismate from D-erythrose 4-phosphate and phosphoenolpyruvate
Step 2 of 7: 3-dehydroquinate synthase, gene aroB (BH16370), UniProt Q6G1N8, EC 4.2.3.4
  7-phospho-2-dehydro-3-deoxy-D-arabino-heptonate = 3-dehydroquinate + phosphate [RHEA:21968]
  Cofactors: Co(2+), Zn(2+), NAD(+)
  Location: Cytoplasm
  Function: Catalyzes the conversion of 3-deoxy-D-arabino-heptulosonate 7-phosphate (DAHP) to dehydroquinate (DHQ).
  Evidence for the pathway: by sequence model
Step 3 of 7: 3-dehydroquinate dehydratase, gene aroQ (BH01210), UniProt Q6G523, EC 4.2.1.10
  3-dehydroquinate = 3-dehydroshikimate + H2O [RHEA:21096]
  Evidence for the pathway: by sequence model
Step 4 of 7: Shikimate dehydrogenase (NADP(+)), gene aroE (BH00030), UniProt Q6G5A9, EC 1.1.1.25
  shikimate + NADP(+) = 3-dehydroshikimate + NADPH + H(+) [RHEA:17737]
  Evidence for the pathway: by sequence model
Step 5 of 7: Shikimate kinase, gene aroK (BH16360), UniProt Q6G1N9, EC 2.7.1.71
  shikimate + ATP = 3-phosphoshikimate + ADP + H(+) [RHEA:13121]
  Cofactors: Mg(2+)
  Location: Cytoplasm
  Evidence for the pathway: by sequence model
Step 6 of 7: 3-phosphoshikimate 1-carboxyvinyltransferase, gene aroA (BH00950), UniProt Q6G545, EC 2.5.1.19
  3-phosphoshikimate + phosphoenolpyruvate => 5-O-(1-carboxyvinyl)-3-phosphoshikimate + phosphate [RHEA:21256]
  Location: Cytoplasm
  Function: Catalyzes the transfer of the enolpyruvyl moiety of phosphoenolpyruvate (PEP) to the 5-hydroxyl of shikimate-3-phosphate (S3P) to produce enolpyruvyl shikimate-3-phosphate and inorganic phosphate.
  Evidence for the pathway: by sequence model
Step 7 of 7: Chorismate synthase, gene aroC (BH04320), UniProt Q6G4D4, EC 4.2.3.5
  5-O-(1-carboxyvinyl)-3-phosphoshikimate = chorismate + phosphate [RHEA:21020]
  Cofactors: FMNH2
  Evidence for the pathway: by sequence model
